RCC1L (Homo sapiens): relations recorded in Comparative Toxicogenomics Database

RCC1L is affected by (-)-demecolcine [PMID 23649840]; AM-251 [PMID 16500647]; Lactic Acid [PMID 30851411]; Vincristine [PMID 23649840]; aflatoxin B1 [PMID 30157460]; amiodarone [PMID 19774075]; aristolochic acid A [PMID 33212167]; benzo[a]pyrene [PMID 22316170]; benzo[a]pyrene diol epoxide I [PMID 20018196]; bis(2-ethylhexyl) phthalate [PMID 28412506]; copper(II) sulfate [PMID 19549813]; hexadecanoic acid [PMID 37117602]; hydrogen peroxide [PMID 18951874]; lead(0) [PMID 19921347]; methylarsonous acid [PMID 24625837]; ozone [PMID 35430440]; ribonucleotide; sodium arsenite [PMID 29361514, 34032870]; theophylline [PMID 18951874]; trichostatin A [PMID 28542535].